Pathway figure: GFRA1: A Novel Molecular Target for the Prevention of Osteosarcoma Chemoresistance
Paper: PMC5979596
Text mining of the figure suggests these Homo sapiens genes: GFRA1, CDK5, FYN
